rRNA
KEGG compound C00240
Also called: Ribosomal RNA

[Properties]
Formula: C15H25O16P2R3

[Reactions]
S-Adenosyl-L-methionine + rRNA <=> S-Adenosyl-L-homocysteine + rRNA containing N1-methylguanine (R07233, EC 2.1.1.187, 2.1.1.188)
S-Adenosyl-L-methionine + rRNA <=> S-Adenosyl-L-homocysteine + rRNA containing N2-methylguanine (R07234, EC 2.1.1.171, 2.1.1.172)

[Comment]
Generic compound in reaction hierarchy

[Cross-references]
PubChem: 3539
ChEBI: 18111
